# PTEN induced putative kinase 1
KEGG ortholog K05688
Symbol: PINK1
EC: 2.7.11.1

Pathways:
  Mitophagy - animal (map04137)
  Parkinson disease (map05012)
  Amyotrophic lateral sclerosis (map05014)
  Pathways of neurodegeneration - multiple diseases (map05022)

Diseases:
  Parkinson disease (H00057)
  Parkinsonian syndrome (H01600)

Functional classification:
  KEGG Orthology (KO) > Brite Hierarchies > Protein families: metabolism > Protein kinases
  KEGG Orthology (KO) > Brite Hierarchies > Protein families: genetic information processing > Membrane trafficking
  KEGG Orthology (KO) > Brite Hierarchies > Protein families: genetic information processing > Mitochondrial biogenesis
  Enzymes > 2. Transferases > 2.7  Transferring phosphorus-containing groups > 2.7.11  Protein-serine/threonine kinases > 2.7.11.1  non-specific serine/threonine protein kinase
  Protein kinases > Serine/threonine kinases: Other > NKF2 family
  Membrane trafficking > Autophagy > Mitophagy > PINK1-Parkin associated proteins
  Mitochondrial biogenesis > Mitochondrial quality control factors > Mitophagy factors > Parkin-dependent mechanism factors

Genes in model organisms:
  Homo sapiens (human): PINK1
  Mus musculus (house mouse): Pink1
  Caenorhabditis elegans (nematode): pink-1
  Rattus norvegicus (rat): Pink1
  Danio rerio (zebrafish): pink1

References:
  Vives-Bauza C et al. PINK1-dependent recruitment of Parkin to mitochondria in mitophagy. Proc Natl Acad Sci U S A 107:378-83 (2010) doi:10.1073/pnas.0911187107
